SEED subsystem: Dimethylarginine metabolism

Functional roles, each with the reactions it catalyses.

Ornithine aminotransferase (EC 2.6.1.13)
  2-Oxoglutarate + Ornithine <=> L-Glutamate + L-Glutamate5-semialdehyde (rxn00467)
NG,NG-dimethylarginine dimethylaminohydrolase 1 (EC 3.5.3.18)
  H2O + NG,NG-Dimethyl-L-arginine => Citrulline + (CH3)2NH (rxn01819)

Class: Stress Response